MNXR96547: CDP abequose synthase

Reaction: NADH (MNXM10) + CDP-4-dehydro-3-6-dideoxy-D-glucose (MNXM148139) = CDP-abequose (MNXM736337) + NAD(+) (MNXM8)
Not balanced or not checked.

The same reaction in each source database:
- BiGG CDPABEQS (CDP abequose synthase): Nicotinamide adenine dinucleotide + CDP-abequose = H+ + Nicotinamide adenine dinucleotide - reduced + CDP-4-dehydro-3-6-dideoxy-D-glucose
